Organism: Escherichia coli K-12 MG1655
Source: EcoCyc 27.1

Steps:
1. BarA-phospho-L-aspartate-718 [membrane] => sensor histidine kinase BarA [membrane] + phosphate [in] (EC 3.1.3; location: inner membrane (sensu Gram-negative Bacteria))
   no enzyme is linked to this step in the database
2. BarA-N-phospho-L-histidine-302 [inner membrane (sensu Gram-negative Bacteria)] => BarA-phospho-L-aspartate-718 [inner membrane (sensu Gram-negative Bacteria)] (EC 2.7.99; location: inner membrane (sensu Gram-negative Bacteria))
   no enzyme is linked to this step in the database
3. BarA-phospho-L-aspartate-718 [inner membrane (sensu Gram-negative Bacteria)] <=> BarA-N-phospho-L-histidine-861 [inner membrane (sensu Gram-negative Bacteria)] (EC 2.7.99; location: inner membrane (sensu Gram-negative Bacteria))
   no enzyme is linked to this step in the database
4. DNA-binding transcriptional activator UvrY [in] + BarA-N-phospho-L-histidine-861 [membrane] <=> DNA-binding transcriptional activator UvrY-phosphorylated [in] + sensor histidine kinase BarA [membrane] (EC 2.7.99; location: inner membrane (sensu Gram-negative Bacteria))
   no enzyme is linked to this step in the database
5. sensor histidine kinase BarA [membrane] + ATP [in] => BarA-N-phospho-L-histidine-302 [membrane] + ADP [in] (EC 2.7.13.3; location: inner membrane (sensu Gram-negative Bacteria))
   no enzyme is linked to this step in the database

Genes (2): uvrY, barA

This is the pathway BarA UvrY Two-Component Signal Transduction System

Identifier: PWY0-1501
Pathway class: Signal transduction pathways
Evidence: experimental
References: PMID 25535275, 12366850, 27551019, 29573256, 11022030, 16237014

Summary:
In E. coli, two-component regulatory systems sense and respond to changes in environmental conditions. In the prototypical system a membrane associated sensor kinase autophosphorylates in response to an environmental signal. The sensor kinase then transfers a phosphoryl group to a response regulator (RR) which, thus activated, effects a response. The majority of RRs in E. coli are transcription factors.

The BarA/UvrY two-component system comprises the membrane associated sensor kinase BarA and the DNA-binding transcription activator UvrY. The BarA/UvrY two-component system is believed to play a role in central carbon metabolism via its regulation of the small non-coding RNAs "CsrC and CsrB [PMID 12193630, 12694612, 26673755]. BarA is a tripartite sensor kinase which is predicted to phosphorylate its cognate response regulator UvrY via a His→Asp→His→Asp phosphorelay [PMID 7957084, 11022030]. Autophosphorylation of BarA has been demonstrated in vitro as has the transfer of phosphate from phosphorylated BarA to UvrY [PMID 11022030, 15522865]. The signals that activate the BarA/UvrY system are not well characterised. Aliphatic carboxylic acids such as formate, acetate, and propionate are physiological stimuli for BarA which is suggested to bind the protonated form of the acid via a hydrophobic binding pocket in the periplasmic domain of the protein [PMID 20118252, 34743001].
